IFNL3 (Homo sapiens): relations recorded in Comparative Toxicogenomics Database
Gene-to-gene relations here were derived automatically, often by joining two papers through a shared chemical. They need not mean that one gene acts on the other.

IFNL3 is affected by 2-palmitoylglycerol [PMID 37199045]; CGP 52608 [PMID 28238834]; Resveratrol [PMID 23557933]; alpha phellandrene [PMID 25075043]; benzo[a]pyrene [PMID 27901495]; mono(2-ethylhexyl) phthalate [PMID 37611859]; perfluorohexanesulfonic acid [PMID 25812627]; perfluorononanoic acid [PMID 25812627]; perfluorooctanoic acid [PMID 25812627]; valproic acid [PMID 29154799].
IFNL3 is in a complex with RORA.